(1S,4R)-2-(C-substituted-aminomethyl)-4-acyl-2-thiazoline-[protein] (cpd43032) in ModelSEED biochemistry

Formed in:
- ATP + L-amino acyl-L-cysteinyl-[protein] <=> ADP + Phosphate + H+ + (1S,4R)-2-(C-substituted-aminomethyl)-4-acyl-2-thiazoline-[protein] (rxn55446)
Consumed in:
- O2 + (1S,4R)-2-(C-substituted-aminomethyl)-4-acyl-2-thiazoline-[protein] <=> H2O2 + (S)-2-(C-substituted-aminomethyl)-4-acyl-1,3-thiazole-[protein] (rxn55448)